Ortholog: longifolene/alpha-longipinene synthase
KEGG ortholog K14185
Symbol: TPS-LON
EC: 4.2.3.58, 4.2.3.80

Reactions catalysed
  trans,trans-Farnesyl diphosphate <=> Longifolene + Diphosphate (R08542)

Pathways
  Sesquiterpenoid and triterpenoid biosynthesis (map00909)
  Metabolic pathways (map01100)

Functional classification
  Enzymes > 4. Lyases > 4.2  Carbon-oxygen lyases > 4.2.3  Acting on phosphates > 4.2.3.58  longifolene synthase
  Enzymes > 4. Lyases > 4.2  Carbon-oxygen lyases > 4.2.3  Acting on phosphates > 4.2.3.80  alpha-longipinene synthase

References
  Martin DM et al. Functional characterization of nine Norway Spruce TPS genes and evolution of gymnosperm terpene synthases of the TPS-d subfamily. Plant Physiol 135:1908-27 (2004) doi:10.1104/pp.104.042028
